Possible Homo sapiens genes, matched automatically to the figure's text: MTHFR, CBS, BHMT, HLA-DRB1, AHCY, GNMT, MTAP

Caption: Methionine and Folate Cycles are Linked by One-Carbon Metabolism. A. The methionine and folate cycles functionally interact to generate intermediates and cofactors for various anabolic processes. Available methionine largely depends on dietary input. Methionine cycle intermediates can be diverted into the methionine salvage pathway to promote purine synthesis and into the transsulfuration pathway to aid in the production of reduce glutathione. B. The methionine and folate cycles interact to divert intermediates based on methionine availability. SAM normally inhibits MTHFR and BHMT and promotes CBS to divert intermediates towards nucleotide and glutathione synthesis when methionine and SAM are plentiful. During times of low SAM, this inhibition in released, increasing the synthesis of methionine from homocysteine as well as allowing 5-methyltetrahydrofolate to begin to accumulate. 5-methyltetrahydrofolate blocks GNMT to allow methyltransferases to utilize available SAM to maintain RNA, DNA, and histone methylation. MAT2A selectively increases during low methionine, further increasing SAM synthesis. Together, this regulation maintains intermediates around the folate and methionine cycle in times of low methionine input. Abbreviations: TS, tetrahydrofolate synthase; MTHFR, methylenetetrahydrofolate reductase; SHMT, serine hydroxymethyltransferase; MS, methionine synthase; MAT, methionine adenosyltransferase; MAT2A, methionine adenosyltransferase 2A; GNMT, glycine N, methyltransferase; SAHH/AHCY, adenosylhomocysteinase; BHMT, betaine-homocysteine S-methyltransferase; CBS, cystathionine-β-synthase; MTAP, S-methyl-5’-thioadenosine phosphorylase.
Paper: Targeting the methionine addiction of cancer. Joni C Sedillo, et al. Am J Cancer Res. 2022;12(5):2249-2276. PMC9185618, F2
Pathway figure: Targeting the methionine addiction of cancer
